(2S)-2,3-Dihydroxypropane-1-sulfonate + NADP+ <=> 2-Oxo-3-hydroxypropane-1-sulfonate + NADPH + H+
KEGG reaction R13574

[Equation]
(2S)-2,3-Dihydroxypropane-1-sulfonate + NADP+ <=> 2-Oxo-3-hydroxypropane-1-sulfonate + NADPH + H+

[Compounds]
NADPH (C00005, C21H30N7O17P3)
NADP+ (C00006, C21H29N7O17P3)
H+ (C00080, H)
(2S)-2,3-Dihydroxypropane-1-sulfonate (C22383, C3H8O5S)
2-Oxo-3-hydroxypropane-1-sulfonate (C23082)

[Substrate-product pairs]
(2S)-2,3-Dihydroxypropane-1-sulfonate / 2-Oxo-3-hydroxypropane-1-sulfonate (RC00029)

[Pathways]
Sulfoquinovose metabolism (map00566)
Metabolic pathways (map01100)

[Enzymes]
(EC 1.1.1.-)

[Orthologs]
(S)-2,3-Dihydroxypropane-1-sulfonate 2-dehydrogenase (hpsO, K28642)

[Comment]
(S)-DHPS 2-dehydrogenase

[References]
Mayer J et al. 2,3-Dihydroxypropane-1-sulfonate degraded by Cupriavidus pinatubonensis JMP134: purification of dihydroxypropanesulfonate 3-dehydrogenase. Microbiology 156:1556-64 (2010) PMID:20150239
